DLX Genes: Roles in Development and Cancer
DLX Genes: Roles in Development and Cancer. Yinfei Tan, et al. Cancers (Basel). 2021 Jun;13(12):3005. PMC8232755, F7

Dlx5 cooperates with activated Akt (MyrAkt) to accelerate T-cell lymphoma in a GEM model. The Wnt pathway was activated when mouse T-cells expressed both Dlx5 and MyrAkt2 transgenes. Inhibition of the β-catenin/Tcf complex resulted in apoptosis. β-catenin/Tcf directly transactivates several key components in the cholesterol synthesis pathway, such as Cyp51, Hmgcr, and Ncoa2. The augmented cholesterol synthesis at least partially underlies the oncogenic role of Wnt signaling, as statin treatment triggered cell death in these cells.

Text mining of the figure suggests these Homo sapiens genes: CTNNB1, HMGCR, NCOA2, SP1, PMVK
Text mining of the figure suggests these Mus musculus genes: Ctnnb1, Hmgcr, Ncoa2, Cyp51, Sp1, Pmvk
